Metabolic regulation of macrophages
Metabolic influence on macrophage polarization and pathogenesis. Bikash Thapa, et al. BMB Rep. 2019 Jun;52(6):360-372. PMC6605523, Fig. 2

Metabolic regulation of macrophages. Metabolic features of M1 and M2 macrophages are indicated. OXPHOS: oxidative phosphorylation, TCA cycle: tricarboxylic acid cycle, PPP: pentose monophosphate pathway, FAO: fatty acid oxidation, ETC: electron transport chain.
